Pathway figure: The glycolysis, pentose phosphate, TCA cycle and oxidative phosphorylation pathway in T
Paper: The Combination of RNA and Protein Profiling Reveals the Response to Nitrogen Depletion in Thalassiosira pseudonana. Jianbo Jian, et al. Sci Rep. 2017;7:8989. PMC5566445, F5

Caption: The glycolysis, pentose phosphate, TCA cycle and oxidative phosphorylation pathway in T. pseudonana during N depletion compared to N replete conditions (ND vs. NR). The serial number represent the related enzyme and the negative number indicate the down-expressed fold change of the genes (The opposite is up-expressed). The Inside the parentheses is the protein fold change.
